Relations of Homo sapiens CHIA in Comparative Toxicogenomics Database, through Pathway Commons
Pathway Commons computed the links between genes from records about chemicals. Many just mean that two genes share a chemical or a treatment in the cited papers.

CHIA is affected by Arsenic Trioxide [PMID 20458559]; CGP 52608 [PMID 28238834]; aflatoxin B1 [PMID 27153756, 30157460]; benzo[a]pyrene [PMID 27901495]; valproic acid [PMID 29154799].
CHIA is in a complex with RORA.